Organism: Homo sapiens
Source: CancerSEA, state

Members (97):
1. ADAM12, AEBP1, AKR1B1, AMD1, ASPN, ATP5PB, BAG1, BGN, C1QB, CALD1, CAPG, CBX1, CCN1, CCNE1, CDH11, CEMIP, CKS1B, CKS2, CLEC4A, COL10A1, COL11A1, COL1A1, COL1A2, COL3A1, COL5A1, COL5A2, COL6A2, COL6A3, COMP, COPZ2, CRISPLD2, CSE1L, CTSK, DAB2, DDX5, EDNRA, FAP, FBN1, FN1, GNAS, GREM1, H2AZ1, HEY1, HMGB2, HNRNPDL, HNRNPM, HNRNPU, HSD17B4, IFI30, INHBA
2. ITGBL1, LAMB1, LAMC1, LGALS1, LOX, LOXL2, LRRC15, LRRC17, LUM, MFAP5, MMP11, MMP2, MXRA5, NDUFB7, NID2, NOX4, NUAK1, OLFML2B, PDGFRB, PLAU, PNN, POSTN, PPIC, PROS1, PRRX1, PSMA2, PSMB4, RALY, RGS4, RRAS2, SEPHS2, SLC25A5, SNAI2, SPOCK1, TGFBI, THBS2, THY1, TMEM158, TNFAIP6, TP53I3, TUBB, TUBB6, TXNDC9, UBE2V2, VCAN, WWTR1, YBX1

Category: Invasion